Feist2007_EcMetabol_flux2 (BioModels MODEL3023641273): Glycerophospholipid Metabolism (part 2 of 2)
Organism: Escherichia coli
225 reactions and 20 genes.

115. 2 acyl glycerophospho glycerol acyltransferase n C180 (2AGPGAT180), EC 2.3.1.40
   2 Acyl sn glycero 3 phosphoglycerol n C180 + ATP + octadecanoate n C180 -> AMP + Phosphatidylglycerol dioctadecanoyl n C180 + Diphosphate  (cytosol)
   Genes: aas [b2836]

116. Lysophospholipase L2 2 acylglycerophosphotidate n C181 (LPLIPAL2A181), EC 3.1.1.5
   2 octadec 11 enoyl sn glycerol 3 phosphate + H2O -> Glycerol 3 phosphate + 2 H + octadecenoate n C181  (cytosol)
   Genes: pldB [b3825]

117. 2 acyl glycerophospho ethanolamine acyltransferase n C181 (2AGPEAT181), EC 2.3.1.40
   2 Acyl sn glycero 3 phosphoethanolamine n C181 + ATP + octadecenoate n C181 -> AMP + phosphatidylethanolamine dioctadec 11 enoyl n C181 + Diphosphate  (cytosol)
   Genes: aas [b2836]

118. 2 acyl glycerophospho glycerol acyltransferase n C181 (2AGPGAT181), EC 2.3.1.40
   2 Acyl sn glycero 3 phosphoglycerol n C181 + ATP + octadecenoate n C181 -> AMP + Phosphatidylglycerol dioctadec 11 enoyl n C181 + Diphosphate  (cytosol)
   Genes: aas [b2836]

119. Lysophospholipase L2 2 acylglycerophosphoethanolamine n C120 (LPLIPAL2E120), EC 3.1.1.5
   2 Acyl sn glycero 3 phosphoethanolamine n C120 + H2O -> Dodecanoate n C120 + sn Glycero 3 phosphoethanolamine + H  (cytosol)
   Genes: pldB [b3825]

120. Lysophospholipase L2 2 acylglycerophosphoethanolamine n C140 (LPLIPAL2E140), EC 3.1.1.5
   2 Acyl sn glycero 3 phosphoethanolamine n C140 + H2O -> sn Glycero 3 phosphoethanolamine + H + tetradecanoate n C140  (cytosol)
   Genes: pldB [b3825]

121. Lysophospholipase L2 2 acylglycerophosphoethanolamine n C141 (LPLIPAL2E141), EC 3.1.1.5
   2 Acyl sn glycero 3 phosphoethanolamine n C141 + H2O -> sn Glycero 3 phosphoethanolamine + H + tetradecenoate n C141  (cytosol)
   Genes: pldB [b3825]

122. Lysophospholipase L2 2 acylglycerophosphoethanolamine n C160 (LPLIPAL2E160), EC 3.1.1.5
   2 Acyl sn glycero 3 phosphoethanolamine n C160 + H2O -> sn Glycero 3 phosphoethanolamine + H + Hexadecanoate n C160  (cytosol)
   Genes: pldB [b3825]

123. Lysophospholipase L2 2 acylglycerophosphoethanolamine n C161 (LPLIPAL2E161), EC 3.1.1.5
   2 Acyl sn glycero 3 phosphoethanolamine n C161 + H2O -> sn Glycero 3 phosphoethanolamine + H + Hexadecenoate n C161  (cytosol)
   Genes: pldB [b3825]

124. Lysophospholipase L2 2 acylglycerophosphoethanolamine n C180 (LPLIPAL2E180), EC 3.1.1.5
   2 Acyl sn glycero 3 phosphoethanolamine n C180 + H2O -> sn Glycero 3 phosphoethanolamine + H + octadecanoate n C180  (cytosol)
   Genes: pldB [b3825]

125. Lysophospholipase L2 2 acylglycerophosphoethanolamine n C181 (LPLIPAL2E181), EC 3.1.1.5
   2 Acyl sn glycero 3 phosphoethanolamine n C181 + H2O -> sn Glycero 3 phosphoethanolamine + H + octadecenoate n C181  (cytosol)
   Genes: pldB [b3825]

126. Lysophospholipase L2 2 acylglycerophosphoglycerol n C120 (LPLIPAL2G120), EC 3.1.1.5
   2 Acyl sn glycero 3 phosphoglycerol n C120 + H2O -> Dodecanoate n C120 + Glycerophosphoglycerol + H  (cytosol)
   Genes: pldB [b3825]

127. Lysophospholipase L2 2 acylglycerophosphoglycerol n C140 (LPLIPAL2G140), EC 3.1.1.5
   2 Acyl sn glycero 3 phosphoglycerol n C140 + H2O -> Glycerophosphoglycerol + H + tetradecanoate n C140  (cytosol)
   Genes: pldB [b3825]

128. Lysophospholipase L2 2 acylglycerophosphoglycerol n C141 (LPLIPAL2G141), EC 3.1.1.5
   2 Acyl sn glycero 3 phosphoglycerol n C141 + H2O -> Glycerophosphoglycerol + H + tetradecenoate n C141  (cytosol)
   Genes: pldB [b3825]

129. Lysophospholipase L2 2 acylglycerophosphoglycerol n C160 (LPLIPAL2G160), EC 3.1.1.5
   2 Acyl sn glycero 3 phosphoglycerol n C160 + H2O -> Glycerophosphoglycerol + H + Hexadecanoate n C160  (cytosol)
   Genes: pldB [b3825]

130. Lysophospholipase L2 2 acylglycerophosphoglycerol n C161 (LPLIPAL2G161), EC 3.1.1.5
   2 Acyl sn glycero 3 phosphoglycerol n C161 + H2O -> Glycerophosphoglycerol + H + Hexadecenoate n C161  (cytosol)
   Genes: pldB [b3825]

131. Lysophospholipase L2 2 acylglycerophosphoglycerol n C180 (LPLIPAL2G180), EC 3.1.1.5
   2 Acyl sn glycero 3 phosphoglycerol n C180 + H2O -> Glycerophosphoglycerol + H + octadecanoate n C180  (cytosol)
   Genes: pldB [b3825]

132. Lysophospholipase L2 2 acylglycerophosphoglycerol n C181 (LPLIPAL2G181), EC 3.1.1.5
   2 Acyl sn glycero 3 phosphoglycerol n C181 + H2O -> Glycerophosphoglycerol + H + octadecenoate n C181  (cytosol)
   Genes: pldB [b3825]

133. phosphatidylglycerol phosphate phosphatase periplasm n C140 (PGPP120pp), EC 3.1.3.27
   H2O + Phosphatidylglycerophosphate didodecanoyl n C120 -> Phosphatidylglycerol didodecanoyl n C120 + Phosphate  (periplasm)
   Genes: pgpB [b1278] or pgpA [b0418]

134. cardiolipin synthase periplasmic n C120 (CLPNS120pp)
   2 Phosphatidylglycerol didodecanoyl n C120 <-> cardiolipin tetradodecanoyl n C120 + Glycerol  (periplasm)
   Genes: clsA [b1249] or clsB [b0789]

135. cardiolipin hydrolase periplasm n C120 (CLPNH120pp)
   cardiolipin tetradodecanoyl n C120 + H2O -> H + 1 2 didodecanoyl sn glycerol 3 phosphate + Phosphatidylglycerol didodecanoyl n C120  (periplasm)

136. Phosphatidate phosphatase periplasmic n C120 (PAPA120pp), EC 3.1.3.4
   H2O + 1 2 didodecanoyl sn glycerol 3 phosphate -> 1 2 Diacyl sn glycerol didodecanoyl n C120 + Phosphate  (periplasm)
   Genes: pgpB [b1278]

137. Phospholipase A1 phosphatidate n C120 periplasm (PLIPA1A120pp), EC 3.1.1.32
   H2O + 1 2 didodecanoyl sn glycerol 3 phosphate -> 2 dodecanoyl sn glycerol 3 phosphate + Dodecanoate n C120  (periplasm)
   Genes: pldA [b3821]

138. Phospholipase A2 phosphatidate n C120 periplasm (PLIPA2A120pp), EC 3.1.1.4
   H2O + 1 2 didodecanoyl sn glycerol 3 phosphate -> 1 dodecanoyl sn glycerol 3 phosphate + Dodecanoate n C120 + H  (periplasm)
   Genes: pldA [b3821]

139. Lysophospholipase L1 2 acylglycerophosphotidate n C120 periplasm (LPLIPAL1A120pp), EC 3.1.1.5
   1 dodecanoyl sn glycerol 3 phosphate + H2O -> Dodecanoate n C120 + Glycerol 3 phosphate + H  (periplasm)
   Genes: tesA [b0494]

140. Phospholipase A1 phosphatidylglycerol n C120 periplasm (PLIPA1G120pp), EC 3.1.1.32
   H2O + Phosphatidylglycerol didodecanoyl n C120 -> 2 Acyl sn glycero 3 phosphoglycerol n C120 + Dodecanoate n C120 + H  (periplasm)
   Genes: pldA [b3821]

141. Phospholipase A2 phosphatidylglycerol n C120 periplasm (PLIPA2G120pp), EC 3.1.1.4
   H2O + Phosphatidylglycerol didodecanoyl n C120 -> 1 Acyl sn glycero 3 phosphoglycerol n C120 + Dodecanoate n C120 + H  (periplasm)
   Genes: pldA [b3821]

142. Lysophospholipase L1 2 acylglycerophosphoglycerol n C120 periplasm (LPLIPAL1G120pp), EC 3.1.1.5
   1 Acyl sn glycero 3 phosphoglycerol n C120 + H2O -> Dodecanoate n C120 + Glycerophosphoglycerol + H  (periplasm)
   Genes: tesA [b0494]

143. Glycerophosphodiester phosphodiesterase Glycerophosphoglycerol (GPDDA4pp), EC 3.1.4.46
   Glycerophosphoglycerol + H2O -> Glycerol + Glycerol 3 phosphate + H  (periplasm)
   Genes: glpQ [b2239]

144. cardiolipin synthase periplasmic n C140 (CLPNS140pp)
   2 Phosphatidylglycerol ditetradecanoyl n C140 <-> cardiolipin tetratetradecanoyl n C140 + Glycerol  (periplasm)
   Genes: clsA [b1249] or clsB [b0789]

145. cardiolipin hydrolase periplasm n C140 (CLPNH140pp)
   cardiolipin tetratetradecanoyl n C140 + H2O -> H + 1 2 ditetradecanoyl sn glycerol 3 phosphate + Phosphatidylglycerol ditetradecanoyl n C140  (periplasm)

146. Phosphatidate phosphatase periplasmic n C140 (PAPA140pp), EC 3.1.3.4
   H2O + 1 2 ditetradecanoyl sn glycerol 3 phosphate -> 1 2 Diacyl sn glycerol ditetradecanoyl n C140 + Phosphate  (periplasm)
   Genes: pgpB [b1278]

147. Phospholipase A1 phosphatidate n C140 periplasm (PLIPA1A140pp), EC 3.1.1.32
   H2O + 1 2 ditetradecanoyl sn glycerol 3 phosphate -> 2 tetradecanoyl sn glycerol 3 phosphate + tetradecanoate n C140  (periplasm)
   Genes: pldA [b3821]

148. Phospholipase A2 phosphatidate n C140 periplasm (PLIPA2A140pp), EC 3.1.1.4
   H2O + 1 2 ditetradecanoyl sn glycerol 3 phosphate -> 1 tetradecanoyl sn glycerol 3 phosphate + H + tetradecanoate n C140  (periplasm)
   Genes: pldA [b3821]

149. Lysophospholipase L1 2 acylglycerophosphotidate n C140 periplasm (LPLIPAL1A140pp), EC 3.1.1.5
   1 tetradecanoyl sn glycerol 3 phosphate + H2O -> Glycerol 3 phosphate + H + tetradecanoate n C140  (periplasm)
   Genes: tesA [b0494]

150. Phospholipase A1 phosphatidylglycerol n C140 periplasm (PLIPA1G140pp), EC 3.1.1.32
   H2O + Phosphatidylglycerol ditetradecanoyl n C140 -> 2 Acyl sn glycero 3 phosphoglycerol n C140 + H + tetradecanoate n C140  (periplasm)
   Genes: pldA [b3821]

151. Phospholipase A2 phosphatidylglycerol n C140 periplasm (PLIPA2G140pp), EC 3.1.1.4
   H2O + Phosphatidylglycerol ditetradecanoyl n C140 -> 1 Acyl sn glycero 3 phosphoglycerol n C140 + H + tetradecanoate n C140  (periplasm)
   Genes: pldA [b3821]

152. Lysophospholipase L1 2 acylglycerophosphoglycerol n C140 periplasm (LPLIPAL1G140pp), EC 3.1.1.5
   1 Acyl sn glycero 3 phosphoglycerol n C140 + H2O -> Glycerophosphoglycerol + H + tetradecanoate n C140  (periplasm)
   Genes: tesA [b0494]

153. cardiolipin synthase periplasmic n C141 (CLPNS141pp)
   2 Phosphatidylglycerol ditetradec 7 enoyl n C141 <-> cardiolipin tetratetradec 7 enoyl n C141 + Glycerol  (periplasm)
   Genes: clsA [b1249] or clsB [b0789]

154. cardiolipin hydrolase periplasm n C141 (CLPNH141pp)
   cardiolipin tetratetradec 7 enoyl n C141 + H2O -> H + 1 2 ditetradec 7 enoyl sn glycerol 3 phosphate + Phosphatidylglycerol ditetradec 7 enoyl n C141  (periplasm)

155. Phosphatidate phosphatase periplasmic n C141 (PAPA141pp), EC 3.1.3.4
   H2O + 1 2 ditetradec 7 enoyl sn glycerol 3 phosphate -> 1 2 Diacyl sn glycerol ditetradec 7 enoyl n C141 + Phosphate  (periplasm)
   Genes: pgpB [b1278]

156. Phospholipase A1 phosphatidate n C141 periplasm (PLIPA1A141pp), EC 3.1.1.32
   H2O + 1 2 ditetradec 7 enoyl sn glycerol 3 phosphate -> 2 tetradec 7 enoyl sn glycerol 3 phosphate + tetradecenoate n C141  (periplasm)
   Genes: pldA [b3821]

157. Phospholipase A2 phosphatidate n C141 periplasm (PLIPA2A141pp), EC 3.1.1.4
   H2O + 1 2 ditetradec 7 enoyl sn glycerol 3 phosphate -> 1 tetradec 7 enoyl sn glycerol 3 phosphate + H + tetradecenoate n C141  (periplasm)
   Genes: pldA [b3821]

158. Lysophospholipase L1 2 acylglycerophosphotidate n C141 periplasm (LPLIPAL1A141pp), EC 3.1.1.5
   1 tetradec 7 enoyl sn glycerol 3 phosphate + H2O -> Glycerol 3 phosphate + H + tetradecenoate n C141  (periplasm)
   Genes: tesA [b0494]

159. Phospholipase A1 phosphatidylglycerol n C141 periplasm (PLIPA1G141pp), EC 3.1.1.32
   H2O + Phosphatidylglycerol ditetradec 7 enoyl n C141 -> 2 Acyl sn glycero 3 phosphoglycerol n C141 + H + tetradecenoate n C141  (periplasm)
   Genes: pldA [b3821]

160. Phospholipase A2 phosphatidylglycerol n C141 periplasm (PLIPA2G141pp), EC 3.1.1.4
   H2O + Phosphatidylglycerol ditetradec 7 enoyl n C141 -> 1 Acyl sn glycero 3 phosphoglycerol n C141 + H + tetradecenoate n C141  (periplasm)
   Genes: pldA [b3821]

161. Lysophospholipase L1 2 acylglycerophosphoglycerol n C141 periplasm (LPLIPAL1G141pp), EC 3.1.1.5
   1 Acyl sn glycero 3 phosphoglycerol n C141 + H2O -> Glycerophosphoglycerol + H + tetradecenoate n C141  (periplasm)
   Genes: tesA [b0494]

162. cardiolipin synthase periplasmic n C160 (CLPNS160pp)
   2 Phosphatidylglycerol dihexadecanoyl n C160 <-> cardiolipin tetrahexadecanoyl n C160 + Glycerol  (periplasm)
   Genes: clsA [b1249] or clsB [b0789]

163. cardiolipin hydrolase periplasm n C160 (CLPNH160pp)
   cardiolipin tetrahexadecanoyl n C160 + H2O -> H + 1 2 dihexadecanoyl sn glycerol 3 phosphate + Phosphatidylglycerol dihexadecanoyl n C160  (periplasm)

164. Phosphatidate phosphatase periplasmic n C160 (PAPA160pp), EC 3.1.3.4
   H2O + 1 2 dihexadecanoyl sn glycerol 3 phosphate -> 1 2 Diacyl sn glycerol dihexadecanoyl n C160 + Phosphate  (periplasm)
   Genes: pgpB [b1278]

165. Phospholipase A1 phosphatidate n C160 periplasm (PLIPA1A160pp), EC 3.1.1.32
   H2O + 1 2 dihexadecanoyl sn glycerol 3 phosphate -> 2 hexadecanoyl sn glycerol 3 phosphate + Hexadecanoate n C160  (periplasm)
   Genes: pldA [b3821]

166. Phospholipase A2 phosphatidate n C160 periplasm (PLIPA2A160pp), EC 3.1.1.4
   H2O + 1 2 dihexadecanoyl sn glycerol 3 phosphate -> 1 hexadecanoyl sn glycerol 3 phosphate + H + Hexadecanoate n C160  (periplasm)
   Genes: pldA [b3821]

167. Lysophospholipase L1 2 acylglycerophosphotidate n C160 periplasm (LPLIPAL1A160pp), EC 3.1.1.5
   1 hexadecanoyl sn glycerol 3 phosphate + H2O -> Glycerol 3 phosphate + H + Hexadecanoate n C160  (periplasm)
   Genes: tesA [b0494]

168. Phospholipase A1 phosphatidylglycerol n C160 periplasm (PLIPA1G160pp), EC 3.1.1.32
   H2O + Phosphatidylglycerol dihexadecanoyl n C160 -> 2 Acyl sn glycero 3 phosphoglycerol n C160 + H + Hexadecanoate n C160  (periplasm)
   Genes: pldA [b3821]

169. Phospholipase A2 phosphatidylglycerol n C160 periplasm (PLIPA2G160pp), EC 3.1.1.4
   H2O + Phosphatidylglycerol dihexadecanoyl n C160 -> 1 Acyl sn glycero 3 phosphoglycerol n C160 + H + Hexadecanoate n C160  (periplasm)
   Genes: pldA [b3821]

170. Lysophospholipase L1 2 acylglycerophosphoglycerol n C160 periplasm (LPLIPAL1G160pp), EC 3.1.1.5
   1 Acyl sn glycero 3 phosphoglycerol n C160 + H2O -> Glycerophosphoglycerol + H + Hexadecanoate n C160  (periplasm)
   Genes: tesA [b0494]

171. cardiolipin synthase periplasmic n C161 (CLPNS161pp)
   2 Phosphatidylglycerol dihexadec 9 enoyl n C161 <-> cardiolipin tetrahexadec 9 enoyl n C161 + Glycerol  (periplasm)
   Genes: clsA [b1249] or clsB [b0789]

172. cardiolipin hydrolase periplasm n C161 (CLPNH161pp)
   cardiolipin tetrahexadec 9 enoyl n C161 + H2O -> H + 1 2 dihexadec 9 enoyl sn glycerol 3 phosphate + Phosphatidylglycerol dihexadec 9 enoyl n C161  (periplasm)

173. Phosphatidate phosphatase periplasmic n C161 (PAPA161pp), EC 3.1.3.4
   H2O + 1 2 dihexadec 9 enoyl sn glycerol 3 phosphate -> 1 2 Diacyl sn glycerol dihexadec 9 enoyl n C161 + Phosphate  (periplasm)
   Genes: pgpB [b1278]

174. Phospholipase A1 phosphatidate n C161 periplasm (PLIPA1A161pp), EC 3.1.1.32
   H2O + 1 2 dihexadec 9 enoyl sn glycerol 3 phosphate -> 2 hexadec 9 enoyl sn glycerol 3 phosphate + Hexadecenoate n C161  (periplasm)
   Genes: pldA [b3821]

175. Phospholipase A2 phosphatidate n C161 periplasm (PLIPA2A161pp), EC 3.1.1.4
   H2O + 1 2 dihexadec 9 enoyl sn glycerol 3 phosphate -> 1 hexadec 9 enoyl sn glycerol 3 phosphate + H + Hexadecenoate n C161  (periplasm)
   Genes: pldA [b3821]

176. Lysophospholipase L1 2 acylglycerophosphotidate n C161 periplasm (LPLIPAL1A161pp), EC 3.1.1.5
   1 hexadec 9 enoyl sn glycerol 3 phosphate + H2O -> Glycerol 3 phosphate + H + Hexadecenoate n C161  (periplasm)
   Genes: tesA [b0494]

177. Phospholipase A1 phosphatidylglycerol n C161 periplasm (PLIPA1G161pp), EC 3.1.1.32
   H2O + Phosphatidylglycerol dihexadec 9 enoyl n C161 -> 2 Acyl sn glycero 3 phosphoglycerol n C161 + H + Hexadecenoate n C161  (periplasm)
   Genes: pldA [b3821]

178. Phospholipase A2 phosphatidylglycerol n C161 periplasm (PLIPA2G161pp), EC 3.1.1.4
   H2O + Phosphatidylglycerol dihexadec 9 enoyl n C161 -> 1 Acyl sn glycero 3 phosphoglycerol n C161 + H + Hexadecenoate n C161  (periplasm)
   Genes: pldA [b3821]

179. Lysophospholipase L1 2 acylglycerophosphoglycerol n C161 periplasm (LPLIPAL1G161pp), EC 3.1.1.5
   1 Acyl sn glycero 3 phosphoglycerol n C161 + H2O -> Glycerophosphoglycerol + H + Hexadecenoate n C161  (periplasm)
   Genes: tesA [b0494]

180. cardiolipin synthase periplasmic n C180 (CLPNS180pp)
   2 Phosphatidylglycerol dioctadecanoyl n C180 <-> cardiolipin tetraoctadecanoyl n C180 + Glycerol  (periplasm)
   Genes: clsA [b1249] or clsB [b0789]

181. cardiolipin hydrolase periplasm n C180 (CLPNH180pp)
   cardiolipin tetraoctadecanoyl n C180 + H2O -> H + 1 2 dioctadecanoyl sn glycerol 3 phosphate + Phosphatidylglycerol dioctadecanoyl n C180  (periplasm)

182. Phosphatidate phosphatase periplasmic n C180 (PAPA180pp), EC 3.1.3.4
   H2O + 1 2 dioctadecanoyl sn glycerol 3 phosphate -> 1 2 Diacyl sn glycerol dioctadecanoyl n C180 + Phosphate  (periplasm)
   Genes: pgpB [b1278]

183. Phospholipase A1 phosphatidate n C180 periplasm (PLIPA1A180pp), EC 3.1.1.32
   H2O + 1 2 dioctadecanoyl sn glycerol 3 phosphate -> 2 octadecanoyl sn glycerol 3 phosphate + octadecanoate n C180  (periplasm)
   Genes: pldA [b3821]

184. Phospholipase A2 phosphatidate n C180 periplasm (PLIPA2A180pp), EC 3.1.1.4
   H2O + 1 2 dioctadecanoyl sn glycerol 3 phosphate -> 1 octadecanoyl sn glycerol 3 phosphate + H + octadecanoate n C180  (periplasm)
   Genes: pldA [b3821]

185. Lysophospholipase L1 2 acylglycerophosphotidate n C180 periplasm (LPLIPAL1A180pp), EC 3.1.1.5
   1 octadecanoyl sn glycerol 3 phosphate + H2O -> Glycerol 3 phosphate + H + octadecanoate n C180  (periplasm)
   Genes: tesA [b0494]

186. Phospholipase A1 phosphatidylglycerol n C180 periplasm (PLIPA1G180pp), EC 3.1.1.32
   H2O + Phosphatidylglycerol dioctadecanoyl n C180 -> 2 Acyl sn glycero 3 phosphoglycerol n C180 + H + octadecanoate n C180  (periplasm)
   Genes: pldA [b3821]

187. Phospholipase A2 phosphatidylglycerol n C180 periplasm (PLIPA2G180pp), EC 3.1.1.4
   H2O + Phosphatidylglycerol dioctadecanoyl n C180 -> 1 Acyl sn glycero 3 phosphoglycerol n C180 + H + octadecanoate n C180  (periplasm)
   Genes: pldA [b3821]

188. Lysophospholipase L1 2 acylglycerophosphoglycerol n C180 periplasm (LPLIPAL1G180pp), EC 3.1.1.5
   1 Acyl sn glycero 3 phosphoglycerol n C180 + H2O -> Glycerophosphoglycerol + H + octadecanoate n C180  (periplasm)
   Genes: tesA [b0494]

189. cardiolipin synthase periplasmic n C181 (CLPNS181pp)
   2 Phosphatidylglycerol dioctadec 11 enoyl n C181 <-> cardiolipin tetraoctadec 11 enoyl n C181 + Glycerol  (periplasm)
   Genes: clsA [b1249] or clsB [b0789]

190. cardiolipin hydrolase periplasm n C181 (CLPNH181pp)
   cardiolipin tetraoctadec 11 enoyl n C181 + H2O -> H + 1 2 dioctadec 11 enoyl sn glycerol 3 phosphate + Phosphatidylglycerol dioctadec 11 enoyl n C181  (periplasm)

191. Phosphatidate phosphatase periplasmic n C181 (PAPA181pp), EC 3.1.3.4
   H2O + 1 2 dioctadec 11 enoyl sn glycerol 3 phosphate -> 1 2 Diacyl sn glycerol dioctadec 11 enoyl n C181 + Phosphate  (periplasm)
   Genes: pgpB [b1278]

192. Phospholipase A1 phosphatidate n C181 periplasm (PLIPA1A181pp), EC 3.1.1.32
   H2O + 1 2 dioctadec 11 enoyl sn glycerol 3 phosphate -> 2 octadec 11 enoyl sn glycerol 3 phosphate + octadecenoate n C181  (periplasm)
   Genes: pldA [b3821]

193. Phospholipase A2 phosphatidate n C181 periplasm (PLIPA2A181pp), EC 3.1.1.4
   H2O + 1 2 dioctadec 11 enoyl sn glycerol 3 phosphate -> 1 octadec 11 enoyl sn glycerol 3 phosphate + H + octadecenoate n C181  (periplasm)
   Genes: pldA [b3821]

194. Lysophospholipase L1 2 acylglycerophosphotidate n C181 periplasm (LPLIPAL1A181pp), EC 3.1.1.5
   1 octadec 11 enoyl sn glycerol 3 phosphate + H2O -> Glycerol 3 phosphate + H + octadecenoate n C181  (periplasm)
   Genes: tesA [b0494]

195. Phospholipase A1 phosphatidylglycerol n C181 periplasm (PLIPA1G181pp), EC 3.1.1.32
   H2O + Phosphatidylglycerol dioctadec 11 enoyl n C181 -> 2 Acyl sn glycero 3 phosphoglycerol n C181 + H + octadecenoate n C181  (periplasm)
   Genes: pldA [b3821]

196. Phospholipase A2 phosphatidylglycerol n C181 periplasm (PLIPA2G181pp), EC 3.1.1.4
   H2O + Phosphatidylglycerol dioctadec 11 enoyl n C181 -> 1 Acyl sn glycero 3 phosphoglycerol n C181 + H + octadecenoate n C181  (periplasm)
   Genes: pldA [b3821]

197. Lysophospholipase L1 2 acylglycerophosphoglycerol n C181 periplasm (LPLIPAL1G181pp), EC 3.1.1.5
   1 Acyl sn glycero 3 phosphoglycerol n C181 + H2O -> Glycerophosphoglycerol + H + octadecenoate n C181  (periplasm)
   Genes: tesA [b0494]

198. phosphatidylglycerol phosphate phosphatase periplasm n C140 (PGPP140pp), EC 3.1.3.27
   H2O + Phosphatidylglycerophosphate ditetradecanoyl n C140 -> Phosphatidylglycerol ditetradecanoyl n C140 + Phosphate  (periplasm)
   Genes: pgpB [b1278] or pgpA [b0418]

199. phosphatidylglycerol phosphate phosphatase periplasm n C141 (PGPP141pp), EC 3.1.3.27
   H2O + Phosphatidylglycerophosphate ditetradec 7 enoyl n C141 -> Phosphatidylglycerol ditetradec 7 enoyl n C141 + Phosphate  (periplasm)
   Genes: pgpA [b0418] or pgpB [b1278]

200. phosphatidylglycerol phosphate phosphatase periplasm n C160 (PGPP160pp), EC 3.1.3.27
   H2O + Phosphatidylglycerophosphate dihexadecanoyl n C160 -> Phosphatidylglycerol dihexadecanoyl n C160 + Phosphate  (periplasm)
   Genes: pgpA [b0418] or pgpB [b1278]

201. phosphatidylglycerol phosphate phosphatase periplasm n C161 (PGPP161pp), EC 3.1.3.27
   H2O + Phosphatidylglycerophosphate dihexadec 9 enoyl n C161 -> Phosphatidylglycerol dihexadec 9 enoyl n C161 + Phosphate  (periplasm)
   Genes: pgpB [b1278] or pgpA [b0418]

202. phosphatidylglycerol phosphate phosphatase periplasm n C180 (PGPP180pp), EC 3.1.3.27
   H2O + Phosphatidylglycerophosphate dioctadecanoyl n C180 -> Phosphatidylglycerol dioctadecanoyl n C180 + Phosphate  (periplasm)
   Genes: pgpB [b1278] or pgpA [b0418]

203. phosphatidylglycerol phosphate phosphatase periplasm n C181 (PGPP181pp), EC 3.1.3.27
   H2O + Phosphatidylglycerophosphate dioctadec 11 enoyl n C181 -> Phosphatidylglycerol dioctadec 11 enoyl n C181 + Phosphate  (periplasm)
   Genes: pgpA [b0418] or pgpB [b1278]

204. Phospholipase A1 phosphatidylethanolamine n C120 periplasm (PLIPA1E120pp), EC 3.1.1.32
   H2O + phosphatidylethanolamine didodecanoyl n C120 -> 2 Acyl sn glycero 3 phosphoethanolamine n C120 + Dodecanoate n C120 + H  (periplasm)
   Genes: pldA [b3821]

205. Phospholipase A1 phosphatidylethanolamine n C140 periplasm (PLIPA1E140pp), EC 3.1.1.32
   H2O + phosphatidylethanolamine ditetradecanoyl n C140 -> 2 Acyl sn glycero 3 phosphoethanolamine n C140 + H + tetradecanoate n C140  (periplasm)
   Genes: pldA [b3821]

206. Phospholipase A1 phosphatidylethanolamine n C141 periplasm (PLIPA1E141pp), EC 3.1.1.32
   H2O + phosphatidylethanolamine ditetradec 7 enoyl n C141 -> 2 Acyl sn glycero 3 phosphoethanolamine n C141 + H + tetradecenoate n C141  (periplasm)
   Genes: pldA [b3821]

207. Phospholipase A1 phosphatidylethanolamine n C160 periplasm (PLIPA1E160pp), EC 3.1.1.32
   H2O + phosphatidylethanolamine dihexadecanoyl n C160 -> 2 Acyl sn glycero 3 phosphoethanolamine n C160 + H + Hexadecanoate n C160  (periplasm)
   Genes: pldA [b3821]

208. Phospholipase A1 phosphatidylethanolamine n C161 periplasm (PLIPA1E161pp), EC 3.1.1.32
   H2O + phosphatidylethanolamine dihexadec 9enoyl n C161 -> 2 Acyl sn glycero 3 phosphoethanolamine n C161 + H + Hexadecenoate n C161  (periplasm)
   Genes: pldA [b3821]

209. Phospholipase A1 phosphatidylethanolamine n C180 periplasm (PLIPA1E180pp), EC 3.1.1.32
   H2O + phosphatidylethanolamine dioctadecanoyl n C180 -> 2 Acyl sn glycero 3 phosphoethanolamine n C180 + H + octadecanoate n C180  (periplasm)
   Genes: pldA [b3821]

210. Phospholipase A1 phosphatidylethanolamine n C181 periplasm (PLIPA1E181pp), EC 3.1.1.32
   H2O + phosphatidylethanolamine dioctadec 11 enoyl n C181 -> 2 Acyl sn glycero 3 phosphoethanolamine n C181 + H + octadecenoate n C181  (periplasm)
   Genes: pldA [b3821]

211. Phospholipase A2 phosphatidylethanolamine n C120 periplasm (PLIPA2E120pp), EC 3.1.1.4
   H2O + phosphatidylethanolamine didodecanoyl n C120 -> 1 Acyl sn glycero 3 phosphoethanolamine n C120 + Dodecanoate n C120 + H  (periplasm)
   Genes: pldA [b3821]

212. Lysophospholipase L1 2 acylglycerophosphoethanolamine n C120 periplasm (LPLIPAL1E120pp), EC 3.1.1.5
   1 Acyl sn glycero 3 phosphoethanolamine n C120 + H2O -> Dodecanoate n C120 + sn Glycero 3 phosphoethanolamine + H  (periplasm)
   Genes: tesA [b0494]

213. Glycerophosphodiester phosphodiesterase Glycerophosphoethanolamine (GPDDA2pp), EC 3.1.4.46
   sn Glycero 3 phosphoethanolamine + H2O -> Ethanolamine + Glycerol 3 phosphate + H  (periplasm)
   Genes: glpQ [b2239]

214. Phospholipase A2 phosphatidylethanolamine n C140 periplasm (PLIPA2E140pp), EC 3.1.1.4
   H2O + phosphatidylethanolamine ditetradecanoyl n C140 -> 1 Acyl sn glycero 3 phosphoethanolamine n C140 + H + tetradecanoate n C140  (periplasm)
   Genes: pldA [b3821]

215. Lysophospholipase L1 2 acylglycerophosphoethanolamine n C140 periplasm (LPLIPAL1E140pp), EC 3.1.1.5
   1 Acyl sn glycero 3 phosphoethanolamine n C140 + H2O -> sn Glycero 3 phosphoethanolamine + H + tetradecanoate n C140  (periplasm)
   Genes: tesA [b0494]

216. Phospholipase A2 phosphatidylethanolamine n C141 periplasm (PLIPA2E141pp), EC 3.1.1.4
   H2O + phosphatidylethanolamine ditetradec 7 enoyl n C141 -> 1 Acyl sn glycero 3 phosphoethanolamine n C141 + H + tetradecenoate n C141  (periplasm)
   Genes: pldA [b3821]

217. Lysophospholipase L1 2 acylglycerophosphoethanolamine n C141 periplasm (LPLIPAL1E141pp), EC 3.1.1.5
   1 Acyl sn glycero 3 phosphoethanolamine n C141 + H2O -> sn Glycero 3 phosphoethanolamine + H + tetradecenoate n C141  (periplasm)
   Genes: tesA [b0494]

218. Phospholipase A2 phosphatidylethanolamine n C160 periplasm (PLIPA2E160pp), EC 3.1.1.4
   H2O + phosphatidylethanolamine dihexadecanoyl n C160 -> 1 Acyl sn glycero 3 phosphoethanolamine n C160 + H + Hexadecanoate n C160  (periplasm)
   Genes: pldA [b3821]

219. Lysophospholipase L1 2 acylglycerophosphoethanolamine n C160 periplasm (LPLIPAL1E160pp), EC 3.1.1.5
   1 Acyl sn glycero 3 phosphoethanolamine n C160 + H2O -> sn Glycero 3 phosphoethanolamine + H + Hexadecanoate n C160  (periplasm)
   Genes: tesA [b0494]

220. Phospholipase A2 phosphatidylethanolamine n C161 periplasm (PLIPA2E161pp), EC 3.1.1.4
   H2O + phosphatidylethanolamine dihexadec 9enoyl n C161 -> 1 Acyl sn glycero 3 phosphoethanolamine n C161 + H + Hexadecenoate n C161  (periplasm)
   Genes: pldA [b3821]

221. Lysophospholipase L1 2 acylglycerophosphoethanolamine n C161 periplasm (LPLIPAL1E161pp), EC 3.1.1.5
   1 Acyl sn glycero 3 phosphoethanolamine n C161 + H2O -> sn Glycero 3 phosphoethanolamine + H + Hexadecenoate n C161  (periplasm)
   Genes: tesA [b0494]

222. Phospholipase A2 phosphatidylethanolamine n C180 periplasm (PLIPA2E180pp), EC 3.1.1.4
   H2O + phosphatidylethanolamine dioctadecanoyl n C180 -> 1 Acyl sn glycero 3 phosphoethanolamine n C180 + H + octadecanoate n C180  (periplasm)
   Genes: pldA [b3821]

223. Lysophospholipase L1 2 acylglycerophosphoethanolamine n C180 periplasm (LPLIPAL1E180pp), EC 3.1.1.5
   1 Acyl sn glycero 3 phosphoethanolamine n C180 + H2O -> sn Glycero 3 phosphoethanolamine + H + octadecanoate n C180  (periplasm)
   Genes: tesA [b0494]

224. Phospholipase A2 phosphatidylethanolamine n C181 periplasm (PLIPA2E181pp), EC 3.1.1.4
   H2O + phosphatidylethanolamine dioctadec 11 enoyl n C181 -> 1 Acyl sn glycero 3 phosphoethanolamine n C181 + H + octadecenoate n C181  (periplasm)
   Genes: pldA [b3821]

225. Lysophospholipase L1 2 acylglycerophosphoethanolamine n C181 periplasm (LPLIPAL1E181pp), EC 3.1.1.5
   1 Acyl sn glycero 3 phosphoethanolamine n C181 + H2O -> sn Glycero 3 phosphoethanolamine + H + octadecenoate n C181  (periplasm)
   Genes: tesA [b0494]